Pathway figure: Integrated or Independent Actions of Metformin in Target Tissues Underlying Its Current Use and New Possible Applications in the Endocrine and Metabolic Disorder Area
Paper: Integrated or Independent Actions of Metformin in Target Tissues Underlying Its Current Use and New Possible Applications in the Endocrine and Metabolic Disorder Area. Giovanni Tulipano. Int J Mol Sci. 2021 Dec;22(23):13068. PMC8658259, F4
Text mining of the figure suggests these Homo sapiens genes: GHRH, STAT3, ATF3, IGF1, TSC2, TSC1, EGF, MTOR

Caption: Metformin was shown to reduce cell growth and viability in distinct pituitary adenoma cell lines in vitro. Both AMPK-dependent and -independent actions are involved. Metformin induced AMPK phosphorylation and activation in AtT20 corticotroph cells and GH3 lacto-somatotroph cells. Metformin inhibited the IGF-1R/AKT/mTOR pathway in AtT20 cells, and selectively suppressed the EGF-induced mTOR/p70S6 kinase pathway activation in GH3 cells without affecting ERK1/2 phosphorylation downstream of the same growth factor receptor. The AMPK activation can cooperate to the mTOR pathway inhibition by metformin, but AMPK-independent actions cannot be ruled out. In GH3 cells, metformin was shown to reduce the activity of STAT3, while increasing the activity of ATF3, a transcription factor involved in the response to stress conditions. These actions were not AMPK-dependent. The JAK-STAT3 signaling pathway plays a role in tumor cell metabolic reprogramming, and cooperates with other factors to shift cell metabolism towards aerobic glycolysis. A possible functional interaction between metformin and adenylyl cyclase (AC)-activating stimuli was investigated in GH3 cells. No functional antagonism was seen. On the other hand, metformin tended to further increase CREB phosphorylation. The possible involvement of AMPK was not investigated.
